MNXR200955: reaction in the MetaNetX namespace

Reaction: a 5'-end phospho-ribonucleoside in mRNA (MNXM1091138) + N(2),N(2),N(7)-trimethyl-GDP (MNXM1119498) = a 5'-end (N(2),N(2),N(7)-trimethyl 5'-triphosphoguanosine)-ribonucleoside in mRNA (MNXM1135070) + H2O (WATER)
Not balanced or not checked.
Compounds:
- a 5'-end phospho-ribonucleoside in mRNA (MNXM1091138; rheaG:15692)
- N(2),N(2),N(7)-trimethyl-GDP (MNXM1119498; chebi:156463), C13H19N5O11P2, charge -2, SMILES CN(C)C1=NC2=C(C(=O)N1)[N+](C)=CN2[C@@H]1O[C@H](COP(=O)([O-])OP(=O)([O-])[O-])[C@@H](O)[C@H]1O
- a 5'-end (N(2),N(2),N(7)-trimethyl 5'-triphosphoguanosine)-ribonucleoside in mRNA (MNXM1135070; rheaG:17171)
- H2O (WATER; mnx:WATER), H2O, charge 0, SMILES [H]O[H]

The same reaction in each source database:
- Rhea 67612: a 5'-end (N(2),N(2),N(7)-trimethyl 5'-triphosphoguanosine)-ribonucleoside in mRNA + H2O = N(2),N(2),N(7)-trimethyl-GDP + a 5'-end phospho-ribonucleoside in mRNA + 2 H(+)
